Reaction: PMF [side 1] + diphosphate [side 1] + AMP [side 1] + Pentanoyl-CoA [side 1] = PMF [side 2] + pentanoate [side 2] + ATP [side 1] + CoA [side 1]
Not balanced or not checked. Transport between compartments.
Compounds:
- PMF (MNXM01; mnx:PMF), H, charge 1, SMILES [H+]
- diphosphate (MNXM11; chebi:33019), HO7P2, charge -3, SMILES [H]OP(=O)([O-])OP(=O)([O-])[O-]
- AMP (MNXM728294; chebi:456215), C10H12N5O7P, charge -2, SMILES NC1=NC=NC2=C1N=CN2[C@@H]1O[C@H](COP(=O)([O-])[O-])[C@@H](O)[C@H]1O
- Pentanoyl-CoA (MNXM733470; biggM:ptcoa)
- pentanoate (MNXM3382; chebi:31011), C5H9O2, charge -1, SMILES CCCCC(=O)[O-]
- ATP (MNXM3; chebi:30616), C10H12N5O13P3, charge -4, SMILES NC1=NC=NC2=C1N=CN2[C@@H]1O[C@H](COP(=O)([O-])OP(=O)([O-])OP(=O)([O-])[O-])[C@@H](O)[C@H]1O
- CoA (MNXM727276; chebi:57287), C21H32N7O16P3S, charge -4, SMILES CC(C)(COP(=O)([O-])OP(=O)([O-])OC[C@H]1O[C@@H](N2C=NC3=C2N=CN=C3N)[C@H](O)[C@@H]1OP(=O)([O-])[O-])[C@@H](O)C(=O)NCCC(=O)NCCS

The same reaction in each source database:
- BiGG: AMP C10H12N5O7P [cytosol] + H+ [cytosol] + Diphosphate [cytosol] + Pentanoyl-CoA [cytosol] = ATP C10H12N5O13P3 [cytosol] + Coenzyme A [cytosol] + H+ [periplasm] + Pentanoate [periplasm]

Names: Fatty-acid--CoA ligase (pentanoate / valerate transport via vectoral Co-A coupling)

Source identifiers: BiGG FACOAL50t2pp
MetaNetX MNXR99203
